Protein quality control systems are potential targets for mechanism-based treatments of demyelinating Charcot-Marie-Tooth disease (CMT)
Protein misfolding and clearance in demyelinating peripheral neuropathies. Samuel M. Lee, et al. Commun Integr Biol. 2012 Jan 1;5(1):107-110. PMC3291304, F1

Protein quality control systems are potential targets for mechanism-based treatments of demyelinating Charcot-Marie-Tooth disease (CMT). Genetic mutations and increased protein expression levels linked to demyelinating CMT induce misfolding of hydrophobic proteins such as peripheral myelin protein 22 (PMP22), myelin protein zero (MPZ), and SIMPLE in Schwann cells (step 1a and 1b). Chaperones at the endoplasmic reticulum (ER) and the cytosol refold misfolded PMP22 and MPZ proteins (step 2), but when refolding is not possible, these proteins are recognized and retrotranslocated to the cytosol by the p97/VCP-dependent ER-associated degradation (ERAD) machinery (step 3). In contrast, misfolded SIMPLE is translocated to the cytosol by an ERAD-independent mechanism (step 1b). These misfolded proteins are targeted to the 26S proteasome by K48-linked poly-ubiquitination for degradation (step 4). When the chaperone and proteasome systems are damaged or overwhelmed, misfolded proteins accumulate and aggregate into toxic oligomers (step 5) that could inhibit proteasome function (step 6) and impair myelination by Schwann cells, leading to demyelinating CMT (step 7). The aggresome-autophagy pathway is another protein quality control system in which misfolded and aggregated proteins are transported by the microtubule-dependent dynein motor complex to the aggresomes (step 8). Aggresomes not only sequester toxic misfolded and aggregated proteins but also recruit autophagic membrane for the formation of autophagosomes (step 9) and subsequent degradation by lysosomal hydrolases upon autophagosome-lysosome fusion (step 10). Therapeutic strategies and currently available agents that enhance the targeting of misfolded and aggregated proteins for turnover are indicated by the color green (upward arrows), and drugs exacerbating the CMT neuropathy phenotype are marked by the color red (downward arrows).

Text mining of the figure suggests these Homo sapiens genes: MPZ, PMP22, USP14
